Pathway figure: Mitochondrial function and autophagy: integrating proteotoxic, redox, and metabolic stress in Parkinson’s disease
Paper: Mitochondrial function and autophagy: integrating proteotoxic, redox, and metabolic stress in Parkinson’s disease. Jianhua Zhang, et al. J Neurochem. ;144(6):691-709. PMC5897151, F1
Possible Homo sapiens genes, matched automatically to the figure's text: AZU1, HDLBP, SLBP, STAM2, HEBP1, MAPT, LRRK2

Caption: Mitochondria and the autophagy machinery are essential for neuronal function and health. Mitochondria are not only the major source of cellular energy but also a signaling nexus for metabolites and modulating redox status and the bioenergetic health may be used as biomarkers for disease prognosis and response to thereapeutics. Because of the high demand of cellular energy and the high content of fatty acids in neurons, reactive oxygen and nitrogen species can be generated intracellularly, as well as from neighboring glia cells, or even due to exposure to environmental toxins. Metabolic regulation of redox signaling, mitochondrial function and autophagy is of importance in the central nervous system via pathways including but not limited to glycolysis, hexoamine biosynthesis, and fatty acid oxidation. Furthermore, protein homeostasis, as represented by α-synuclein and tau homeostasis is important for Parkinson’s disease. α-synuclein can target to and inhibit mitochondrial function, and itself is subject to HNE modification and nitration. Autophagy is a major pathway for α-synuclein degradation and the clearance of damaged mitochondria, but is also targeted by proteotoxic proteins including α-synuclein, tau and LRRK2. In this review, we highlight the evidence of how mitochondria are targeted by proteotoxic, redox and metabolic stress, while maintained by the autophagic surveillance. These areas present opportunities to better understand Parkinson’s disease pathogenesis and potential for development of effective therapies.
